Pathway figure: Power of heteronemin in cancers
Paper: The power of heteronemin in cancers. Kuan Wang, et al. J Biomed Sci. 2022;29:41. PMC9202199, F8
Text mining of the figure suggests these Homo sapiens genes: STAT3, BCL2, BAX

Caption: Signal transduction pathways induced by estrogen and heteronemin in ER-positive and -negative breast cancer cells. Estrogen binds to ER-α at the cell surface or integrin αvβ3 receptor in ER-positive or ER-negative breast cancer cells, respectively to activate signal transduction pathways such as ERK1/2 and STAT3. Those signals play vital roles in gene expression involved in cancer cell proliferation and metastasis. In addition. On the other hand, heteronemin suppresses ERK1/2 and STAT3 activation and inhibits the expression of proliferative genes. In addition, heteronemin activates the caspase signal pathway
